Regulon: Lysine regulon
Species: Shewanella loihica PV-4
Database: RegPrecise 3
Biological process: Lysine biosynthesis
Effector: Lysine
Regulator family: RF00168
Regulog: Lysine - Shewanellaceae
Regulator type: RNA regulatory element
Size: 3 genes in 2 operons
Method: comparative genomics reconstruction; positions are relative to the first gene's start codon

Regulated operons:
- lysW. Element: CCTGAGACGTAGAGG... at -296 (score 103.3). Genes: lysW (Shew_2582): Predicted lysine transporter, NhaC family.
- lysC-dapA. Element: GATACAGAAGAGGAG... at -305 (score 95.2). Genes: lysC (Shew_0779): Aspartokinase (EC 2.7.2.4); dapA (Shew_0780): Dihydrodipicolinate synthase (EC 4.2.1.52).
